Protoporphyrin-IX biosynthesis in Pseudomonas savastanoi pv. phaseolicola (strain 1448A / Race 6) (Pseudomonas syringae pv. phaseolicola (strain 1448A / Race 6))

Class: Porphyrin-containing compound metabolism

Sub-pathway: 5-aminolevulinate from L-glutamyl-tRNA(Glu)
Step 1 of 2: Glutamyl-tRNA reductase, gene hemA (PSPPH_0996), UniProt Q48MV5, EC 1.2.1.70
  (S)-4-amino-5-oxopentanoate + tRNA(Glu) + NADP(+) = L-glutamyl-tRNA(Glu) + NADPH + H(+) [RHEA:12344]
  Evidence for the pathway: by sequence model
Step 2 of 2: Glutamate-1-semialdehyde 2,1-aminomutase, gene hemL (PSPPH_4384), UniProt Q48DP1, EC 5.4.3.8
  (S)-4-amino-5-oxopentanoate = 5-aminolevulinate [RHEA:14265]
  Cofactors: pyridoxal 5'-phosphate
  Location: Cytoplasm
  Evidence for the pathway: by sequence model

Sub-pathway: coproporphyrinogen-III from 5-aminolevulinate
Step 4 of 4: Uroporphyrinogen decarboxylase, gene hemE (PSPPH_0404), UniProt Q48PG2, EC 4.1.1.37
  uroporphyrinogen III + 4 H(+) = coproporphyrinogen III + 4 CO2 [RHEA:19865]
  Location: Cytoplasm
  Evidence for the pathway: by sequence model

Sub-pathway: protoporphyrinogen-IX from coproporphyrinogen-III (O2 route)
Step 1 of 1: Oxygen-dependent coproporphyrinogen-III oxidase, gene hemF (PSPPH_0026), UniProt Q48QH6, EC 1.3.3.3
  coproporphyrinogen III + O2 + 2 H(+) = protoporphyrinogen IX + 2 CO2 + 2 H2O [RHEA:18257]
  Cofactors: a divalent metal cation
  Location: Cytoplasm
  Function: Involved in the heme biosynthesis. Catalyzes the aerobic oxidative decarboxylation of propionate groups of rings A and B of coproporphyrinogen-III to yield the vinyl groups in protoporphyrinogen-IX.
  Evidence for the pathway: by sequence model
